Formaldehyde degradation in Methylobacterium nodulans (strain LMG 21967 / CNCM I-2342 / ORS 2060)

Class: One-carbon metabolism

Sub-pathway: formate from formaldehyde (H(4)MPT route)
Step 3 of 5: Methenyltetrahydromethanopterin cyclohydrolase, gene mch (Mnod_6004), UniProt B8ITX3, EC 3.5.4.27
  5,10-methenyl-5,6,7,8-tetrahydromethanopterin + H2O = N(5)-formyl-5,6,7,8-tetrahydromethanopterin + H(+) [RHEA:19053]
  Location: Cytoplasm
  Evidence for the pathway: by sequence model
